# Mccc1, methylcrotonoyl-Coenzyme A carboxylase 1 (alpha) (Mus musculus)

Lipid-related gene in the LIPID MAPS Proteome Database (LMP003840). Gene ID 72039. UniProt Q99MR8.

Synonyms: 1810045E08Rik; 2310058B18Rik; MCCalpha; Mcca; R75106
Map Location: 3 B 3
EC Number: 6.4.1.4
Catalytic Activity: ATP + 3-methylcrotonoyl-CoA + HCO(3)(-) = ADP + phosphate + 3-methylglutaconyl-CoA.
Cofactor: Name=biotin; Xref=ChEBI:CHEBI:57586; Note=Biotin.;
Function: Biotin-attachment subunit of the 3-methylcrotonyl-CoA carboxylase, an enzyme that catalyzes the conversion of 3- methylcrotonyl-CoA to 3-methylglutaconyl-CoA, a critical step for leucine and isovaleric acid catabolism. {ECO:0000250}.
Pathway: Amino-acid degradation; L-leucine degradation; (S)-3- hydroxy-3-methylglutaryl-CoA from 3-isovaleryl-CoA: step 2/3.
Similarity: Contains 1 ATP-grasp domain. {ECO:0000255 PROSITE- ProRule:PRU00409}.
Similarity: Contains 1 biotin carboxylation domain. {ECO:0000305}.
Similarity: Contains 1 biotinyl-binding domain. {ECO:0000255 PROSITE-ProRule:PRU01066, ECO:0000305}.
Subcellular Location: Mitochondrion matrix {ECO:0000250}.
Subunit: Probably a dodecamer composed of six biotin-containing alpha subunits (MCCC1) and six beta (MCCC2) subunits. {ECO:0000250}.
Reactome pathways: Biotin transport and metabolism; Branched-chain amino acid catabolism
GO function: ATP binding (IEA); biotin carboxylase activity (IEA); metal ion binding (IEA); methylcrotonoyl-CoA carboxylase activity (ISS)
GO process: leucine catabolic process (IEA)
GO component: mitochondrial inner membrane (IDA); mitochondrion (IDA)
Domains: ATP-grasp fold; ATP-grasp fold, subdomain 1; ATP-grasp fold, subdomain 2; Biotin-binding site; Biotin carboxylase, C-terminal; Biotin carboxylation domain; Biotin/lipoyl attachment; Carbamoyl-phosphate synthase, large subunit, N-terminal; Carbamoyl-phosphate synthetase large subunit-like, ATP-binding domain; Pre-ATP-grasp domain; Rudiment single hybrid motif; Single hybrid motif